Class: enzyme

Ligands:
- AG-270 (allosteric modulator, inhibition; pIC50 7.2; human; PMID 39309689)
- AG-270 (allosteric modulator, inhibition; pIC50 7.8; human; PMID 33829783)
- SCR‐7952 (allosteric modulator, inhibition; pKi 7.8; human; PMID 39309689)
- SCR‐7952 (allosteric modulator, inhibition; pIC50 7.7; human; PMID 39309689)
- compound 28 [PMID: 33900758] (allosteric modulator, inhibition; pIC50 7.7; human; PMID 33900758)
- ZS34 (inhibitor, inhibition; pIC50 7.9; human; PMID 41247922)
- tuvutromstat (inhibitor, inhibition; pIC50 6.7; human)

Target: methionine adenosyltransferase 2A
Family: Methionine turnover
Genes: human MAT2A; mouse Mat2a; rat Mat2a